Therapeutic siRNAs Targeting the JAK/STAT Signalling Pathway in Inflammatory Bowel Diseases
Therapeutic siRNAs Targeting the JAK/STAT Signalling Pathway in Inflammatory Bowel Diseases. Flora Clément, et al. J Crohns Colitis. 2022 Feb;16(2):286-300. PMC8864631, F7

Text mining of the figure suggests these Homo sapiens genes: JAK1, JAK3, AN, IFNG
